Reaction: GTP + [Protein-PII] <-> Diphosphate + Guanyl-[protein-PII] (SABIO-RK)
MetaNetX Reaction: MNXR130097

Escherichia coli: [protein-PII] uridylyltransferase (EC 2.7.7.59).
  [Protein-PII] + GTP => Guanyl-[protein-PII] + Diphosphate; recombinant; pH 7.5, 30 °C; concentration(2-Oxoglutarate) 3.3e-05 M, concentration(ATP) 0.0005 M, concentration(unknown compound) 4e-09 M, concentration([Protein-PII]) 5e-06 M, Km(GTP) 0.00094 M, concentration(Mg2+) 0.025 M, kcat 0.3133 s^-1
Also curated for: Escherichia coli EC 2.7.7.59 [protein-PII] uridylyltransferase (PMID 9737855).